VRK2 (Homo sapiens): relations recorded in PhosphoSitePlus

VRK2 controls phosphorylation of BANF1 [PMID 7937898, 9465049, 10908652, 11285238, 11792822, 12493765 and 25 more]; COIL [PMID 11102515, 21920476, 23312004, 24719451, 26068304]; DTNBP1 [PMID 23312004, 24782546, 27251275, 30062698]; GAPDH [PMID 18669648, 19413330, 19764811, 21983960, 22617229, 23186163 and 5 more]; IKBKB [PMID 9346484, 10022904, 10195894, 10823818, 11325957, 11460167 and 46 more]; PLK1 [PMID 10980711, 11854496, 12207013, 15611664, 15713655, 18477460 and 72 more]; TKT [PMID 15302935, 19664995, 19690332, 20068231, 21406692, 21659604 and 13 more]; USP25 [PMID 25755282].